Tryptophan metabolism
Canis familiaris pathway, WikiPathways WP1126
This pathway was inferred from Homo sapiens pathway WP465(r45056)] with a 58% conversion rate.
Classified as: tryptophan metabolic pathway

This pathway describes the metabolism of tryptophan, an essential amino acid.
Original pathway was converted from rat to human using ortholog information. Edited by Sebastien Burel

Steps of the pathway:
- 3-(2-Aminoethyl) -1H-indol-5-ol + 5-Hydroxyindoleacetaldehyde -> 5-Hydroxyindoleacetate (catalysed by MAOB)
- 3-(2-Aminoethyl) -1H-indol-5-ol -> 5-Methoxytryptamine (catalysed by PRMT1)
- 3-(2-Aminoethyl) -1H-indol-5-ol -> Formyl-5-hydroxykynurenamine (catalysed by IDO1)
- 3-(2-Aminoethyl) -1H-indol-5-ol -> N-Methylserotonin (catalysed by 2.1.1.49)
- 3-(2-Aminoethyl) -1H-indol-5-ol is linked to 5-Hydroxy-L-tryptophan
- 3-(2-Aminoethyl) -1H-indol-5-ol is linked to N-Acetylserotonin (catalysed by AANAT)
- 5-Hydroxyindoleacetate -> 5-Methoxyindoleacetate (catalysed by LOC100683688 (ASMT))
- 5-Hydroxyindoleacetate -> 5-Hydroxyindoleacetylglycine (catalysed by Group object (UBR5, RNF25, MDM2, UBE3A))
- 5-Hydroxy-L-tryptophan -> 5-Hydroxy-N-formylkynurenine (catalysed by IDO1)
- 5-Hydroxy-L-tryptophan -> 5-Hydroxyindolepyruvate (catalysed by 2.6.1.27)
- 5-Hydroxy-N-formylkynurenine -> 5-Hydroxykynurenine (catalysed by AFMID)
- 5-Hydroxykynurenine -> 4-(2-Amino-5-hydroxyphenyl) -2,4-dioxobutanoate (catalysed by 2.6.1.27)
- 5-Hydroxykynurenine -> 5-Hydroxykynurenamine (catalysed by DDC)
- 4-(2-Amino-5-hydroxyphenyl) -2,4-dioxobutanoate -> 6-Hydroxykynurenate
- 5-Hydroxykynurenamine -> 4,6-Dihydroxyquinoline (catalysed by MAOB)
- N-Acetylserotonin is linked to Melatonin (catalysed by LOC100683688 (ASMT))
- Melatonin -> 6-Hydroxymelatonin (catalysed by Group object (CYP4F12, CYP2E1, Cyp2d2, CYP1A1, CYP3A4, CYP1B1, CYP1A2, CYP2C19 (CYP2C18), Cyp2b15, CYP2A13, CYP19A1, CYP2J2, Cyp2c12, Cyp2a1, LOC612477 (CYP2F1), Cyp2c39, Cyp2a2))
- Melatonin -> Formyl-N-acetyl-5- methoxykynurenamine (catalysed by IDO1)
- Indolelactate is linked to 6-Hydroxyindolelactate (catalysed by CYP7B1)
- Indolelactate is linked to Indolepyruvate (catalysed by 1.1.1.110)
- Indolepyruvate is linked to 3-Methylindolepyruvate (catalysed by 2.1.1.47)
- Indolepyruvate is linked to Indole-3-acetaldehyde (promoted by 4.1.1.43)
- Indole-3-acetaldehyde -> Indole-3-acetate (catalysed by 1.2.3.7, Group object (ALDH9A1, ALDH2, ALDH1A2, ALDH3A2, Aldh1a4, ALDH1A1))
- Indole-3-acetate -> 3-Methyldioxyindole
- Indole-3-acetate -> 2-Formamino benzoylacetate
- 2-Formamino benzoylacetate -> Anthranilate
- Anthranilate -> Benzoate degradation via hydroxylation (dashed line)
- Anthranilate -> Indole-3-acetaldoxime
- Indole-3-acetaldoxime -> Glucobrassicin
- Glucobrassicin is linked to 3-Indoleacetonitrile (catalysed by 3.2.1.147)
- 3-Indoleacetonitrile is linked to Indole-3-acetate (catalysed by 3.5.5.1)
- 3-Indoleacetonitrile is linked to Indole-3-acetamide (catalysed by 4.2.1.84)
- Indole-3-acetamide is linked to L-Tryptophan
- Indole-3-acetamide is linked to Indole-3-acetate (catalysed by 3.5.1.4)
- L-Tryptophan -> 5-Hydroxy-L-tryptophan (catalysed by TPH1)
- L-Tryptophan is linked to Indole (catalysed by 4.1.99.1)
- L-Tryptophan is linked to L-Tryptophanyl-tRNA (catalysed by WARS (WARS1))
- L-Tryptophan is linked to 3-Indoleglycolaldehyde (catalysed by 1.13.99.3)
- L-Tryptophan -> Indolepyruvate (catalysed by Group object (2.6.1.27, 1.4.3.2))
- L-Tryptophan is linked to Formylkynurenine
- Indole -> N-Acetylindoxyl (catalysed by 1.14.16.-)
- Indole is linked to 2-Formylaminobenzaldehyde (catalysed by 1.13.11.17)
- N-Acetylindoxyl -> N-Acetylisatin (catalysed by 1.7.3.2)
- Formylkynurenine -> L-Kynurenine (catalysed by 3.5.1.49, 3.5.1.9)
- L-Kynurenine is linked to Anthranilate
- L-Kynurenine is linked to 3-Hydroxy- L-kynurenine (catalysed by 1.14.13.9)
- L-Kynurenine is linked to 4-(2-Aminophenyl)-2,4-dioxobutanoate (catalysed by AADAT)
- Anthranilate -> [Benzoate degradation via hydroxylation] (dashed line)
- 3-Hydroxy- L-kynurenine is linked to 3-Hydroxyanthranilate (catalysed by KYNU)
- 3-Hydroxy- L-kynurenine is linked to 3-Hydroxykynurenamine (catalysed by 4.1.1.-)
- 3-Hydroxy- L-kynurenine is linked to 4-(2-Amino-3-hydroxyphenyl)-2,4-dioxobutanoate (promoted by AADAT)
- 3-Hydroxyanthranilate is linked to Anthranilate (catalysed by 1.14.16.3)
- 3-Hydroxyanthranilate -> 2-Aminophenol
- 3-Hydroxyanthranilate is linked to 2-Amino-3-carboxymuconate (catalysed by HAAO)
- 3-Hydroxyanthranilate -> 3-Methoxyanthranilate (promoted by PRMT1)
- 2-Aminophenol -> Isophenoxazine (catalysed by 1.10.3.4)
- 2-Amino-3-carboxymuconate -> Quinolinate
- 2-Amino-3-carboxymuconate -> 2-Aminomuconate (catalysed by ACMSD)
- Quinolinate -> [Nicotinate and nicotinamide metabolism] (dashed line)
- 3-Hydroxykynurenamine is linked to 4,8-Dihydroxyquinoline (catalysed by MAOB)
- 4,8-Dihydroxyquinoline -> Kynurenate
- 4-(2-Amino-3-hydroxyphenyl)-2,4-dioxobutanoate -> Xanthurenic acid
- Indole-3-ethanol <-> Indole-3-acetaldehyde (catalysed by 1.1.1.191, 1.1.1.190)
- 2,3-Dihydroxyindole is linked to Anthranilate (catalysed by 1.13.11.23)
- Tryptamine is linked to L-Tryptophan (promoted by DDC)
- Tryptamine -> Indole-3-acetaldehyde (catalysed by MAOB, ABP1 (AOC1))
- Tryptamine is linked to N-Methyltryptamine (catalysed by INMT)
- [Phenylalanine, Tyrosine and Tryptophan metabolism] is linked to L-Tryptophan
- Formylanthranilate is linked to Anthranilate
- Formylanthranilate is linked to Formylkynurenine (catalysed by KYNU)
- 2-Oxoglutarate is linked to 5-(2'-Carboxyethyl)-4,6-Dihydroxypicolinate (catalysed by 1.13.11.-)
- Cinnavalininate is linked to 3-Hydroxyanthranilate (catalysed by CAT)
- Oxaloacetate is linked to 5-(2'-Carboxyethyl)-4,6-Dihydroxypicolinate (catalysed by 1.13.11.-)
- 7,8-Dihydro-7,8-dihydroxykynurenate is linked to 7,8-Dihydroxykynurenate (catalysed by 1.3.1.18)
- 7,8-Dihydro-7,8-dihydroxykynurenate is linked to Kynurenate (catalysed by 1.14.99.2)
- (Z)-5-Oxohex-2-enedioate is linked to 2-Aminomuconate (catalysed by 3.5.99.5)
- 2-Aminomuconate is linked to 2-Aminomuconate (catalysed by 1.2.1.32)
- 5-(3'-Carboxy-3'-oxopropenyl)-4,6-dihydroxypicolin is linked to 5-(3'-Carboxy-3'-oxopropyl) -4,6-dihydroxypicolinate (catalysed by DHCR24)
- 5-(3'-Carboxy-3'-oxopropenyl)-4,6-dihydroxypicolin is linked to 7,8-Dihydroxykynurenate (catalysed by 1.13.11.10)
- 5-(3'-Carboxy-3'-oxopropyl) -4,6-dihydroxypicolinate -> 5-(2'-Formylethyl)-4,6-dihydroxypicolinate
- 5-(2'-Formylethyl)-4,6-dihydroxypicolinate is linked to 5-(2'-Carboxyethyl)-4,6-Dihydroxypicolinate (catalysed by 1.2.1.-)
- 8-Methoxykynurenate is linked to Xanthurenic acid (catalysed by PRMT1)
- C01144 is linked to Acetoacetyl-CoA (catalysed by Group object (HSD17B10, HADH))
- C01144 is linked to Crotonoyl-CoA (catalysed by ECHS1)
- 2-Oxoadipate is linked to 2-Aminomuconate (catalysed by 1.5.1.-)
- 2-Oxoadipate is linked to Glutaryl-CoA (catalysed by OGDH)
- Glutaryl-CoA is linked to Crotonoyl-CoA (catalysed by Group object (GCDH))
- Acetyl-CoA -> [Glycolysis/Gluconeogenesis] (dashed line)
- Acetyl-CoA is linked to Acetoacetyl-CoA (catalysed by ACAT1)

Also drawn, without a connecting line: (ALDH9A1, ALDH3A2, ALDH2, ALDH1A2, Aldh1a4, ALDH1A1); AOX1 (AOX1P); DDC; TDO2; 1.13.12.3; KYNU

Gene products (44): UBR5, IDO1, CYP2E1, RNF25, GCDH, ALDH9A1, PRMT1, ALDH2, ALDH1A2, ASMT, CYP1A1, MDM2, OGDH, MAOB, ALDH3A2, DDC, HSD17B10, CAT, UBE3A, HADH, CYP3A4, CYP7B1, AADAT, ACAT1, KYNU, AFMID, CYP1B1, AANAT, AOX1P, DHCR24, ACMSD, CYP1A2, CYP2C18, WARS1, CYP2A13, CYP19A1, ALDH1A1, CYP2J2, HAAO, AOC1, ECHS1, TDO2, CYP2F1, TPH1

Small molecules: Formylkynurenine, 4-(2-Amino-3-hydroxyphenyl)-2,4-dioxobutanoate, Acetyl-CoA, Indole, 5-Methoxytryptamine, 5-Hydroxy-L-tryptophan, L-Kynurenine, Melatonin, 5-Hydroxykynurenine, Xanthurenic acid, N-Methylserotonin, Tryptamine, 5-Hydroxy-N-formylkynurenine, 4,6-Dihydroxyquinoline, N-Acetylisatin, L-Tryptophan, Indole-3-acetamide, Acetoacetyl-CoA, N-Methyltryptamine, Crotonoyl-CoA, 5-(2'-Carboxyethyl)-4,6-Dihydroxypicolinate, 3-Indoleacetonitrile, 5-Hydroxyindoleacetaldehyde, 2-Aminophenol, 6-Hydroxymelatonin, Glutaryl-CoA, N-Acetylserotonin

Linked pathways: Glycolysis/Gluconeogenesis; Nicotinate and nicotinamide metabolism; Benzoate degradation via hydroxylation; Phenylalanine, Tyrosine and Tryptophan metabolism
Notes on components:
- Formylkynurenine: Formylkynurenine
- N-Acetylisatin: N-Acetylisatin
- Indole-3-acetamide: Indole-3-acetamide
- 3-Indoleacetonitrile: 3-Indoleacetonitrile
- 2-Aminophenol: 2-Aminophenol
- N-Acetylserotonin: N-Acetylserotonin